Regulated entity: Base-excision_repair
Type: phenotype
Organism: Homo sapiens
Identifier: SIGNOR-PH222

Curated causal relations that act on it:
1. APEX1 (DNA repair nuclease/redox regulator APEX1) up-regulates Base-excision_repair (phenotype) (indirect).
  Evidence (PMID 23545420): An essential role of BER has been documented by inactivating functions of proteins in the common steps of BER. Thus, the major AP-endonuclease in mammalian cells, APE1, is essential for survival, as shown using knockout mice (Friedberg and Meira 2006). APE1 (also called HAP1 and Apex) carries both an AP-endonuclease activity and a redox function required for activation of several transcription factors
2. MBD4 (Methyl-CpG-binding domain protein 4) up-regulates Base-excision_repair (phenotype) (indirect).
  Evidence (PMID 23195996): The base excision repair DNA N-glycosylase MBD4 (also known as MED1), an interactor of the DNA mismatch repair protein MLH1, plays a central role in the maintenance of genomic stability of CpG sites by removing thymine and uracil from G:T and G:U mismatches, respectively.
  Evidence (PMID 23545420): The BER pathway is initiated by one of at least 11 distinct DNA glycosylases, depending on the type of lesion (Table 1).
3. MUTYH (Adenine DNA glycosylase) up-regulates Base-excision_repair (phenotype) (indirect).
  Evidence (PMID 23545420): The BER pathway is initiated by one of at least 11 distinct DNA glycosylases, depending on the type of lesion (Table 1).
4. NEIL1 (Endonuclease 8-like 1) up-regulates Base-excision_repair (phenotype) (indirect).
  Evidence (PMID 23545420): The BER pathway is initiated by one of at least 11 distinct DNA glycosylases, depending on the type of lesion (Table 1).
5. NEIL2 (Endonuclease 8-like 2) up-regulates Base-excision_repair (phenotype) (indirect).
  Evidence (PMID 23545420): The BER pathway is initiated by one of at least 11 distinct DNA glycosylases, depending on the type of lesion (Table 1).
6. NEIL3 (Endonuclease 8-like 3) up-regulates Base-excision_repair (phenotype) (indirect).
  Evidence (PMID 23545420): The BER pathway is initiated by one of at least 11 distinct DNA glycosylases, depending on the type of lesion (Table 1).
7. NTHL1 (Endonuclease III-like protein 1) up-regulates Base-excision_repair (phenotype) (indirect).
  Evidence (PMID 23545420): The BER pathway is initiated by one of at least 11 distinct DNA glycosylases, depending on the type of lesion (Table 1).
8. OGG1 (N-glycosylase/DNA lyase) up-regulates Base-excision_repair (phenotype) (indirect).
  Evidence (PMID 23545420): The BER pathway is initiated by one of at least 11 distinct DNA glycosylases, depending on the type of lesion (Table 1).
9. SMUG1 (Single-strand selective monofunctional uracil DNA glycosylase) up-regulates Base-excision_repair (phenotype) (indirect).
  Evidence (PMID 23545420): The BER pathway is initiated by one of at least 11 distinct DNA glycosylases, depending on the type of lesion (Table 1).
10. TDG (G/T mismatch-specific thymine DNA glycosylase) up-regulates Base-excision_repair (phenotype) (indirect).
  Evidence (PMID 23545420): The BER pathway is initiated by one of at least 11 distinct DNA glycosylases, depending on the type of lesion (Table 1).
11. UNG (Uracil-DNA glycosylase) up-regulates Base-excision_repair (phenotype) (indirect).
  Evidence (PMID 23545420): The BER pathway is initiated by one of at least 11 distinct DNA glycosylases, depending on the type of lesion (Table 1).